Pathway figure: Pestalotiopsis Diversity: Species, Dispositions, Secondary Metabolites, and Bioactivities
Paper: Pestalotiopsis Diversity: Species, Dispositions, Secondary Metabolites, and Bioactivities. Chu Wu, et al. Molecules. 2022 Nov;27(22):8088. PMC9695833, F1

Caption: Synthesis pathway of disseminins and spiciferones.
